Pathway figure: Deciphering glial scar after spinal cord injury
Paper: Deciphering glial scar after spinal cord injury. Yu Zhang, et al. Burns Trauma. 2021;9:tkab035. PMC8576268, F1
Automatic matches of the figure's words to Homo sapiens gene names (unchecked): USP21, TNF, FADD
Automatic matches of the figure's words to Mus musculus gene names (unchecked): ac, Cap2, Usp21, act, Tnf, Fadd

Caption: Schematic illustration of the main changes induced by spinal cord injury. (a) Uninjured spinal cord. (b) Early acute phase of spinal cord injury: increased level of Ca2+, TNF-α, edema, ATP release, ischemia, ferroptosis, loss of ionic homeostasis, oxidative stress excitotoxicity. Soluble TNF-α binds to TNFR1 on the cell membrane. RIP1 binds to other related proteins to form complex 1. cIAP1 and cIAP2 can ubiquitinate RIP1 and activate the NF-κB signaling pathway to promote cell survival. USP21 induces deubiquitination of RIP1 to form complex 2, leading to apoptosis. Fe2+ catalyzes the peroxidation of liposomes on the cell membrane and increases the production of reactive oxygen species. In addition, GPX4 is inactivated, thereby inducing iron-dependent death of cells. The iron-dependent death inhibitor, SRS 16–86, significantly inhibits the expression of inflammatory factors IL-1β, TNF-α and ICAM-1 and rescues the reduction of mitochondria and crest reduction. (c, d) Subacute phase: hypoxic ischemia, reactive astrocytosis, Wallarian degeneration, neurons and glial cell death, reactive activation of astrocytes, fibroblast-like cell proliferation, ECM deposition and remodeling, conversion of microglia to M1 and M2, infiltration of inflammatory cells at the injury site, differentiation of OPCs into oligodendrocytes. (e) Chronic phase: formation of astrocyte scars, fibroblast scars and increase in M1 macrophages. TNF- α tumor necrosis factor-alpha, ATP adenosine triphosphate, RIP1 receptor interacting protein 1, cIAP1 apoptosis inhibitory protein 1, GPX4 glutathione peroxidase 4, IL-1β interleukin-1β, ICAM-1 intercellular adhesion molecule-1, OPCs oligodendrocyte progenitor cells
